# GPR135
Organism: Homo sapiens
Protein name: G protein-coupled receptor 135

Ligands in cell-cell communication lists:
1. KNG1 (Kininogen-1): listed by Cellinker (via LIANA), HPMR (via LIANA), LIANA consensus, LRdb, NicheNet v1, NicheNet v2, OmniPath ligrecextra, Ramilowski 2015, connectomeDB2020, iTALK; secreted ligand; literature supported; stimulation; PMID 14530218, 1374385
2. (-)-Morphine: listed by MetaLinksDB; metabolite binding; score 382
3. 2-Arachidonyl Glycerol ether: listed by MetaLinksDB; metabolite binding; score 279; score 268
4. Acetaldehyde: listed by MetaLinksDB; metabolite binding; score 414
5. Adenosine: listed by MetaLinksDB; metabolite binding; score 237
6. Alfentanil: listed by MetaLinksDB; metabolite binding; score 273
7. Amitriptyline: listed by MetaLinksDB; metabolite binding; score 286
8. Amoxapine: listed by MetaLinksDB; metabolite binding; score 214
9. Amphetamine: listed by MetaLinksDB; metabolite binding; score 275
10. Anandamide: listed by MetaLinksDB; metabolite binding; score 211
11. Carvedilol: listed by MetaLinksDB; metabolite binding; score 274
12. Chlorpromazine: listed by MetaLinksDB; metabolite binding; score 267
13. Ciprofloxacin: listed by MetaLinksDB; metabolite binding; score 282
14. Clenbuterol: listed by MetaLinksDB; metabolite binding; score 276
15. Cyclohexylamine: listed by MetaLinksDB; metabolite binding; score 307
16. D-Mannose: listed by MetaLinksDB; metabolite binding; score 322
17. Desipramine: listed by MetaLinksDB; metabolite binding; score 280
18. Dopamine: listed by MetaLinksDB; metabolite binding; score 274
19. Glycine: listed by MetaLinksDB; metabolite binding; score 283
20. Histamine: listed by MetaLinksDB; metabolite binding; score 374; metabolite activation
21. Norepinephrine: listed by MetaLinksDB; metabolite binding; score 249
22. Nortriptyline: listed by MetaLinksDB; metabolite binding; score 286
23. Oxymetazoline: listed by MetaLinksDB; metabolite binding; score 270
24. PA(16:0/16:0): listed by MetaLinksDB; metabolite binding; score 322
25. PE(16:0/16:0): listed by MetaLinksDB; metabolite binding; score 322
26. Palmitic acid: listed by MetaLinksDB; metabolite binding; score 467; metabolite activation
27. Polyoxyethylene 40 monostearate: listed by MetaLinksDB; metabolite binding; score 287
28. Prazosin: listed by MetaLinksDB; metabolite binding; score 366
29. Prostaglandin E1: listed by MetaLinksDB; metabolite binding; score 271
30. Prostaglandin E2: listed by MetaLinksDB; metabolite binding; score 309
31. RLN3 (Relaxin-3): listed by ConnectomeDB2025; PMID 14522968
32. Retinal: listed by MetaLinksDB; metabolite binding; score 322
33. Serotonin: listed by MetaLinksDB; metabolite binding; score 310
34. Tamsulosin: listed by MetaLinksDB; metabolite binding; score 325
35. Thioproperazine: listed by MetaLinksDB; metabolite binding; score 275
36. Thymidine: listed by MetaLinksDB; metabolite binding; score 205
37. Trazodone: listed by MetaLinksDB; metabolite binding; score 209
38. Trehalose: listed by MetaLinksDB; metabolite binding; score 322
39. Valsartan: listed by MetaLinksDB; metabolite binding; score 417; metabolite activation
40. beta-Ionone: listed by MetaLinksDB; metabolite binding; score 322